Graphical abstract illustrating the core concept of this review
Acupuncture Modulation of the Lung–Brain Axis in Alzheimer’s Disease: Mechanisms and Therapeutic Perspectives. Jiaxing Zou, et al. Brain Sci. 2025 Oct;15(10). PMC12563981, F1

Graphical abstract illustrating the core concept of this review. This schematic illustrates the integrated mechanisms of the lung–brain axis in the pathogenesis of AD. Common pulmonary diseases contribute to or exacerbate AD through several representative mechanistic pathways. Acupuncture, targeting specific meridians and acupoints (e.g., the six dorsal acupoints), may ameliorate pulmonary conditions by potentially promoting neurorestoration, modulating endocrine responses, resolving inflammation, and regulating immune activity. This multi-targeted intervention may subsequently contribute to the restoration of normal brain function in AD. This framework proposes potential strategic directions for future research on acupuncture targeting the lung–brain axis

Text mining of the figure suggests these Homo sapiens genes: COPD, TLR4, ACHE
